XLXG xyloglucan oligosaccharide (cpd23850) in ModelSEED biochemistry

formula C45H76O38, charge 0, mass 1224.0; SMILES OC[C@H]1O[C@@H](O[C@H]2[C@@H](OC[C@H]3O[C@@H](O[C@H]4[C@H](O)[C@@H](O)[C@H](O[C@H]5[C@H](O)[C@@H](O)C(O)O[C@@H]5CO)O[C@@H]4CO[C@H]4OC[C@@H](O)[C@H](O)[C@H]4O)[C@H](O)[C@@H](O)[C@@H]3O[C@@H]3O[C@H](CO[C@H]4OC[C@@H](O)[C@H](O)[C@H]4O)[C@@H](O)[C@H](O)[C@H]3O)OC[C@@H](O)[C@@H]2O)[C@H](O)[C@@H](O)[C@H]1O; InChIKey KBCZEXDVBXUVGR-HAPMVKCTSA-N

MetaCyc CPD-13377

Formed in:
- H2O [inside] + ATP [inside] + XLXG xyloglucan oligosaccharide [outside] => ADP [inside] + Phosphate [inside] + H+ [inside] + XLXG xyloglucan oligosaccharide [inside] (rxn18521, EC 3.6.3.18)
- H2O + Xyloglucan <=> XXXG xyloglucan oligosaccharide + XXLG xyloglucan oligosaccharide + XLXG xyloglucan oligosaccharide + XLLG xyloglucan oligosaccharide (rxn22866, EC 3.2.1.155)
- H2O + Xyloglucan <=> XLXG xyloglucan oligosaccharide + XLFG xyloglucan oligosaccharide + XXFG xyloglucan oligosaccharide (rxn43726, EC 3.2.1.151)
Consumed in:
- H2O + XLXG xyloglucan oligosaccharide <=> beta D-Galactose + XXXG xyloglucan oligosaccharide (rxn22868, EC 3.2.1.23)
- H2O + XLXG xyloglucan oligosaccharide <=> Galactose + XXXG xyloglucan oligosaccharide (rxn47944)